One lipid class (a kind of Globoside NOR2), from SwissLipids.
SMILES: [C@H]([C@@H]([C@@H](CCCCCCCCCCCCCC)O)O)(NC(=O)*)CO[C@@H]1O[C@@H]([C@@H](O[C@@H]2O[C@@H]([C@H](O[C@@H]3[C@@H]([C@@H](O[C@H]4[C@@H]([C@H]([C@@H](O[C@@H]5[C@@H]([C@@H](O)[C@H]([C@@H](CO)O5)O)O)[C@H](O4)CO)O)NC(C)=O)[C@H]([C@@H](CO)O3)O)O)[C@@H]([C@H]2O)O)CO)[C@@H]([C@H]1O)O)CO

Together, these records describe Globoside NOR2 (t18:0).